GALM
Organism: Homo sapiens
Identifier: Q96C23
Protein name: Galactose mutarotase

Regulation collected from pathway and interaction resources:
1. POFUT1 (GDP-fucose protein O-fucosyltransferase 1) activates GALM [SignaLink3; PMID 15380241, 23331499]
2. AR (Androgen receptor) regulates transcription of GALM [HTRIdb; PMID 20610535]
3. FOXP3 (Forkhead box protein P3) regulates transcription of GALM [HTRIdb; PMID 20554955]

Intercellular roles and location: intracellular
SignaLink pathways: Notch